MRPL44: pathway-derived functional interactions
Reactome functional interaction network. Organism: Homo sapiens.

- MRPL44 is acted on by [catalysis, same complex, shared input] AURKAIP1, CHCHD1, DAP3, ERAL1, KGD4, MRPS10, MRPS11, MRPS12, MRPS14, MRPS15, MRPS16, MRPS17, MRPS18A, MRPS18B, MRPS18C, MRPS2, MRPS21, MRPS22, MRPS23, MRPS24, MRPS25, MRPS26, MRPS27, MRPS28, MRPS30, MRPS31, MRPS33, MRPS34, MRPS35, MRPS5, MRPS6, MRPS7, MRPS9, PTCD3.
- MRPL44 is acted on by [catalysis, shared input] MTIF2, MTIF3.
- MRPL44 is functionally linked, without direction, to [same complex, shared input] GFM1, GFM2, MRPL58, MRRF, MTRF1L, TUFM.
- MRPL44 is functionally linked, without direction, to [same complex] GADD45GIP1, MRPL1, MRPL10, MRPL11, MRPL12, MRPL13, MRPL14, MRPL15, MRPL16, MRPL17, MRPL18, MRPL19, MRPL2, MRPL20, MRPL21, MRPL22, MRPL23, MRPL24, MRPL27, MRPL28, MRPL3, MRPL30, MRPL32, MRPL33, MRPL34, MRPL35, MRPL36, MRPL37, MRPL38, MRPL39, MRPL4, MRPL40, MRPL41, MRPL42, MRPL43, MRPL45, MRPL46, MRPL47, MRPL48, MRPL49, MRPL50, MRPL51, MRPL52, MRPL53, MRPL54, MRPL55, MRPL57, MRPL9, OXA1L.